Regulon: HrcA regulon
Organism: Frankia sp. EAN1pec
Source: RegPrecise 3
Regulator type: Transcription factor
Regulation mode: repressor
Size: 9 genes in 6 operons
Method: comparative genomics reconstruction; positions are relative to the first gene's start codon
Biological process: Heat shock response
Effector: Heat shock
Regulator family: HrcA
Regulator locus tag: Franean1_2109
Regulog: HrcA - Frankineae/Propionibacterineae/Pseudonocardiaceae

Regulated operons:
Operon groL2
  Site: CTGGCACTCAGCTAGGTCGAGTGCCAA at -140 (score 6.7)
  groL2 (Franean1_3353): Heat shock protein 60 family chaperone GroEL
Operon groL2
  Site: TTAGCACTCGACAGGGTTGAGTGCCAA at -139 (score 6.9)
  groL2 (Franean1_3854): Heat shock protein 60 family chaperone GroEL
Operon groL2
  Sites: CTTGCACTCACCCATGCCGAGTGCTAA at -188 (score 6.6); TTGGCACTCTCCCCATGGGAGTGCCAA at -154 (score 6.8)
  groL2 (Franean1_0175): Heat shock protein 60 family chaperone GroEL
Operon hrcA-dnaJ-rsmE
  Site: TTGGCACTCACGGCGGCCGAGTGCCAG at -152 (score 6.9)
  hrcA (Franean1_2109): Heat shock response transcriptional regulator HrcA, HrcA family
  dnaJ (Franean1_2110): Chaperone protein DnaJ
  rsmE (Franean1_2111): 16S ribosomal RNA methyltransferase
Operon COG2331
  Site: TTGGCAGTCCTTACCACCGAGTGCCAA at -42 (score 5.6)
  COG2331 (Franean1_0686): Conserved hypothetical protein
Operon groS-groL
  Site: TTGGCACTCGGCACTTGAGAGTGCCAG at -105 (score 6.9)
  groS (Franean1_6002): Heat shock protein 60 family co-chaperone GroES
  groL (Franean1_6001): Heat shock protein 60 family chaperone GroEL
